# VLDL_assembly
Type: phenotype
Organism: Homo sapiens
Identifier: SIGNOR-PH62

Curated causal relations that act on it:
1. APOB (Apolipoprotein B-100) up-regulates VLDL_assembly (phenotype) (indirect).
  Evidence (PMID 23721961; Homo sapiens): Apolipoprotein B is a structural protein that is an integral component of chylomicrons, as well as very low density lipoprotein (VLDL), intermediate density lipoprotein (IDL) and low density lipoprotein (LDL) particles. In man, VLDL contains only ApoB100, the full length protein
2. SREBF1 (Sterol regulatory element-binding protein 1) up-regulates VLDL_assembly (phenotype) (indirect).
  Evidence (PMID 11111091; Homo sapiens): SREBP1 increased the expression of MTP and increased the assembly and secretion of VLDL containing apo B100. SREBP1 induced the expression of the genes regulating the synthesis of all VLDL lipids